Candidate Homo sapiens genes, from OCR of the figure and alias matching: CXCR4, CXCL12, ACKR3

Caption: Summary of protein interactions from CXCL12 signaling to PKM2. CXCL12 binding to CXCR4 or ACKR3 triggers the recruitment of β-arrestin 2 and endocytosis of the receptor. ERK2 interacts with β-arrestin 2 and PKM2. PKM2 subsequently dissociates from β-arrestin 2 with PKM2, showing reduced oligomerization. We measure shifts from PKM2 tetramers to dimers and monomers from reduced complementation signal for PKM2 oligomers but do not directly quantify abundance of each species associated with or released from β-arrestin 2. We propose that dissociation from β-arrestin 2 and decreased oligomerization of PKM2 contribute to observed increases in metabolites in glycolysis and the pentose phosphate pathway, driven by CXCL12. Created with BioRender.com (accessed on 28 April 2022).
Paper: The CXCL12/CXCR4/ACKR3 Signaling Axis Regulates PKM2 and Glycolysis. Kathryn E. Luker, et al. Cells. 2022 Jun;11(11):1775. PMC9179862, F9
Pathway figure: CXCL12/CXCR4/ACKR3 Signaling Axis Regulates PKM2 and Glycolysis
